Relations of Homo sapiens decanoyl-CoA(4-) in Recon X, through Pathway Commons
Pathway Commons derived these pairs by rule from the database's reactions. Any PMIDs belong to those reactions, and may not test the pair.

decanoyl-CoA(4-) is produced from 3-oxolauroyl-CoA [PMID 1121274, 1679347, 3194209, 6378901, 8241273]; FAD [PMID 20195903, 20490924]; coenzyme A(4-) [PMID 1121274, 1679347, 3194209, 6378901, 8241273, 10709653 and 8 more]; lauroyl-CoA(4-) [PMID 11411544, 20195903, 20490924]; malonyl-CoA(5-) [PMID 2669958, 11756679, 15507492]; octanoyl-CoA(4-) [PMID 2669958, 11756679, 15507492]; trans-dec-2-enoyl-CoA(4-) [PMID 12654921]; trans-dodec-2-enoyl-CoA(4-) [PMID 10709653, 11296696, 11330072, 16766224].
decanoyl-CoA(4-) is used to produce (S)-3-hydroxydecanoyl-CoA [PMID 1730577, 1912723, 7318031]; 3-oxolauroyl-CoA [PMID 1121274, 1679347, 3194209, 6378901, 8241273]; acetyl-CoA(4-) [PMID 11411544, 20195903, 20490924]; coenzyme A(4-) [PMID 1121274, 1679347, 3194209, 6378901, 8241273, 11756679 and 3 more]; hydrogen peroxide [PMID 6240978, 7876265, 11411544, 17603022]; lauroyl-CoA(4-) [PMID 11756679, 15507492]; octanoyl-CoA(4-) [PMID 11411544, 20195903, 20490924]; trans-dec-2-enoyl-CoA(4-) [PMID 1774065, 3597357, 6240978, 7876265, 12654921, 17603022]; ubiquinol-10 [PMID 1774065, 3597357, 6240978, 7876265, 17603022].
decanoyl-CoA(4-) reacts with (R)-carnitine [PMID 18075239, 18767270]; FAD [PMID 1730577, 1912723, 7318031, 20195903, 20490924]; acetyl-CoA(4-) [PMID 1121274, 1679347, 3194209, 6378901, 8241273]; coenzyme A(4-) [PMID 11411544, 20195903, 20490924]; coenzyme Q10 [PMID 1774065, 3597357, 6240978, 7876265, 17603022]; malonyl-CoA(5-) [PMID 11756679, 15507492].